MNXR111020: NADPH:quinone oxidoreductase

Reaction: Quinone (MNXM1776) + NADPH (MNXM738702) = a quinol (MNXM4100) + NADP(+) (MNXM5)
Not balanced or not checked.
Compounds:
- Quinone (MNXM1776; keggC:C15602)
- NADPH (MNXM738702; chebi:57783), C21H26N7O17P3, charge -4, SMILES NC(=O)C1=CN([C@@H]2O[C@H](COP(=O)([O-])OP(=O)([O-])OC[C@H]3O[C@@H](N4C=NC5=C4N=CN=C5N)[C@H](OP(=O)([O-])[O-])[C@@H]3O)[C@@H](O)[C@H]2O)C=CC1
- a quinol (MNXM4100; metacycM:Reduced-Quinones), C6H2O2*4, charge 0, SMILES [*]C1=C([*])C(O)=C([*])C([*])=C1O
- NADP(+) (MNXM5; chebi:58349), C21H25N7O17P3, charge -3, SMILES NC(=O)C1=CC=C[N+]([C@@H]2O[C@H](COP(=O)([O-])OP(=O)([O-])OC[C@H]3O[C@@H](N4C=NC5=C4N=CN=C5N)[C@H](OP(=O)([O-])[O-])[C@@H]3O)[C@@H](O)[C@H]2O)=C1
EC numbers: 1.6.5.10 (NADPH dehydrogenase (quinone)); 1.6.5.2 (NAD(P)H dehydrogenase (quinone))

The same reaction in each source database:
- KEGG R07359 (NADPH:quinone oxidoreductase): NADPH + H+ + Quinone <=> NADP+ + Hydroquinone
